Subunit: F12
Organism: Homo sapiens

Complexes listed under this subunit:
Coagulation factor XIIa complex: F12 x2 [ComplexPortal, PDB; PMID 18725990, 14755292, 6793628, 12524220; PDB:6l63, PDB:6b74, PDB:6x0s, PDB:8os5, PDB:6x0t, PDB:6qf7, PDB:6b77, PDB:8r8d]